EC 3.1.3.76: lipid-phosphate phosphatase (BRENDA)
BRENDA pathways: degradation of aromatic, nitrogen containing compounds; sphingosine metabolism
KEGG pathways: Aminobenzoate degradation; Microbial metabolism in diverse environments; Sphingolipid metabolism
MetaCyc pathways: geraniol biosynthesis (cytosol); sphingosine and sphingosine-1-phosphate metabolism

Gomez, G.A.; Morisseau, C.; Hammock, B.D.; Christianson, D.W. Structure of human epoxide hydrolase reveals mechanistic inferences on bifunctional catalysis in epoxide and phosphate ester hydrolysis (2004), Biochemistry, 43, 4716-4723.
Organisms: Homo sapiens
Reaction and mechanism: (9S,10S)-10-hydroxy-9-(phosphooxy)octadecanoate + H2O = (9S,10S)-9,10-dihydroxyoctadecanoate + phosphate (the phosphatase activity of the enzyme is located at the N-terminal part, the C-terminal part harbors the epoxide hydrolase activity of EC 3.3.2.10, both catalytic sites act independently, reaction mechanism, structure-mechanism relationship)
Metals and ions: Mg2+ (dependent on, binding structure at the N-terminus); phosphate (binding structure at the N-terminus)
Subunits: the phosphatase activity of the enzyme is located at the 35 kDa N-terminal part which has a alpha/beta-fold, the 25 kDa C-terminal part, with a different hydrolase alpha/beta-fold, harbors the epoxide hydrolase activity of EC 3.3.2.10, quarternary structure analysis, structure-mechanism relationship
Crystal structure: purified recombinant enzyme, sitting drop vapour diffusion method, 0.005 ml of 12-16 mg/ml protein in 3 mM DTT, 0.1 M sodium phosphate, pH 7.4, is mixed with 0.005 ml precipitation solution containing 0.1 M Tris, pH 9.0, 30% w/v PEG 4000, and 0.2 M Li2SO4, versus 1 ml reservoir of precipitatin solution, 4°C, 10 days, X-ray diffraction structure determination and analysis at 2.6 A resolution, modeling
Names used: c.f. EC 3.3.2.10

Newman, J.W.; Morisseau, C.; Harris, T.R.; Hammock, B.D. The soluble epoxide hydrolase encoded by EPXH2 is a bifunctional enzyme with novel lipid phosphate phosphatase activity (2003), Proc. Natl. Acad. Sci. USA, 100, 1558-1563.
Organisms: Homo sapiens
Protein: gene EPXH2
Reaction and mechanism: (9S,10S)-10-hydroxy-9-(phosphooxy)octadecanoate + H2O = (9S,10S)-9,10-dihydroxyoctadecanoate + phosphate (the phosphatase activity of the enzyme is located at the N-terminal part, the C-terminal part harbors the epoxide hydrolase activity of EC 3.3.2.10, both catalytic sites act independently)
Natural substrates and products: (9E)-12-phosphonooxyoctadec-9-enoic acid + H2O -> (9E)-12-hydroxyoctadec-9-enoic acid + phosphate; (9Z)-12-phosphonooxyoctadec-9-enoic acid + H2O -> (9Z)-12-hydroxyoctadec-9-enoic acid + phosphate; 12-phosphonooxyoctadecanoic acid + H2O -> 12-hydroxyoctadecanoic acid + phosphate; erythro-9,10-phosphonooxy-hydroxy-octadecanoic acid + H2O -> ?; threo-9,10-phosphonooxy-hydroxy-octadecanoic acid + H2O -> ?
Substrates and products: 4-nitrophenyl phosphate + H2O -> 4-nitrophenol + phosphate; erythro-10-phosphonooxy-9-hydroxy-octadecanoic acid + H2O -> erythro-9,10-dihydroxyoctadecanoate + phosphate; threo-10-phosphonooxy-9-hydroxy-octadecanoic acid + H2O -> threo-9,10-dihydroxyoctadecanoate + phosphate
Metals and ions: Co2+ (half as effective as Mg2+); Mg2+ (dependent on, optimal at 1 mM MgCl2, one Mg2+ per catalytic subunit, dissociation constants, recombinant enzyme)
Inhibitors (-): 4-fluorochalcone oxide (8% inhibition at 0.1 mM); 4-Phenylchalcone oxide (11% inhibition at 0.1 mM); Cd2+; Cu2+; Hg2+; poor or no inhibition by chalcone oxide, 1-cyclohexyl-3-ethyl urea, 1-cyclohexyl-3-hexyl urea, 1-cyclohexyl-3-dodecyl urea, 1,3-dicyclohexyl urea, okadaic acid, tartaric acid, and sodium orthovanadate; Sodium fluoride (10% inhibition at 1.0 mM); Sodium molybdate (8% inhibition at 1.0 mM); Zn2+
KM: kinetics, recombinant enzyme; 0.02 mM for threo-10-phosphonooxy-9-hydroxy-octadecanoic acid (pH 7.0, 30°C, recombinant enzyme)
Specific activity: optimization of activity assay conditions with the recombinant enzyme, maximal in 25 mM Tris buffer, pH 7.0, 30°C, 1 mM MgCl2; 0.0954 µmol/min/mg (purified recombinant enzyme)
Variants: Y465F (site-directed mutagenesis, mutant enzyme shows phosphatase, but no epoxide hydrolase activity)
Subunits: the phosphatase activity of the enzyme is located at the 35 kDa N-terminal part which has a alpha/beta-fold, the 25 kDa C-terminal part, with a different hydrolase alpha/beta-fold, harbors the epoxide hydrolase activity of EC 3.3.2.10, structure analysis
pH optimum: 7 (recombinant enzyme)
Temperature optimum: 30 °C (recombinant enzyme)
Cloning: expression of wild-type and mutant enzymes in insect cells using the baculovirus infection system
Purification: recombinant wild-type and mutant enzymes from insect cells by affinity chromatography
Names used: EPXH2; EC 3.1.3.76 belongs to the haloacid dehalogenase superfamily of enzymes, c.f. EC 3.3.2.10

Srivastava, P.K.; Sharma, V.K.; Kalonia, D.S.; Grant, D.F. Polymorphisms in human soluble epoxide hydrolase: effects on enzyme activity, enzyme stability, and quarternary structure (2004), Arch. Biochem. Biophys., 427, 164-169.
Organisms: Homo sapiens
Protein: gene EPHX2
Reaction and mechanism: (9S,10S)-10-hydroxy-9-(phosphooxy)octadecanoate + H2O = (9S,10S)-9,10-dihydroxyoctadecanoate + phosphate (the phosphatase activity of the enzyme is located at the N-terminal part, the C-terminal part harbors the epoxide hydrolase activity of EC 3.3.2.10, both catalytic sites act independently)
Substrates and products: 4-nitrophenyl phosphate + H2O -> 4-nitrophenol + phosphate
Metals and ions: Mg2+ (required for phosphatase activity of the enzyme)
KM: 1.1 mM for 4-nitrophenyl phosphate (pH 7.4, 37°C, recombinant wild-type allele MFA enzyme and mutant R103C); 1.2 mM for 4-nitrophenyl phosphate (pH 7.4, 37°C, recombinant mutants K55R and C154Y); 1.3 mM for 4-nitrophenyl phosphate (pH 7.4, 37°C, recombinant mutant R287Q); 2.5 mM for 4-nitrophenyl phosphate (pH 7.4, 37°C, recombinant mutant R103C/R287Q)
Specific activity: 0.007 µmol/min/mg (purified recombinant mutant R103C/R287Q, substrate 4-nitrophenyl phosphate); 0.015 µmol/min/mg (purified recombinant mutant K55R, substrate 4-nitrophenyl phosphate); 0.016 µmol/min/mg (purified recombinant mutant C154Y, substrate 4-nitrophenyl phosphate); 0.017 µmol/min/mg (purified recombinant mutant R103C, substrate 4-nitrophenyl phosphate); 0.021 µmol/min/mg (purified recombinant mutant R287Q, substrate 4-nitrophenyl phosphate); 0.029 µmol/min/mg (purified recombinant wild-type allele MFA enzyme and mutant E470G, substrate 4-nitrophenyl phosphate); 0.03 µmol/min/mg (purified recombinant mutant V422A, substrate 4-nitrophenyl phosphate)
Localisation: soluble
Variants: C154Y (site-directed mutagenesis, the mutant shows a hydrolase/phosphatase ratio of 2.2, compared to the wild-type ratio of 1.0); E470G (site-directed mutagenesis, the mutant shows a hydrolase/phosphatase ratio of 0.9, compared to the wild-type ratio of 1.0); K55R (site-directed mutagenesis, the mutant shows a hydrolase/phosphatase ratio of 1.9, compared to the wild-type ratio of 1.0); R103C (site-directed mutagenesis, the mutant shows a hydrolase/phosphatase ratio of 1.3, compared to the wild-type ratio of 1.0); R103C/R287Q (site-directed mutagenesis, the mutant shows a hydrolase/phosphatase ratio of 1.2, compared to the wild-type ratio of 1.0); R287Q (site-directed mutagenesis, the mutant shows the same hydrolase/phosphatase ratio of 1.0 as the wild-type, but reduced stability at 37°C); V422A (site-directed mutagenesis, the mutant shows a hydrolase/phosphatase ratio of 0.8, compared to the wild-type ratio of 1.0)
Subunits: the phosphatase activity of the enzyme is located at N-terminal part, the C-terminal part harbors the epoxide hydrolase activity of EC 3.3.2.10, Arg287 may be involved in formation of the quarternary enzyme structure
pH optimum: 7.4 (assay at)
Temperature optimum: 37 °C (assay at)
Thermal stability: 37 °C (inactivation rate constants for recombinant wild-type and mutant enzymes)
Cloning: gene EPHX2, expression of His-tagged wild-type and mutant enzymes in Spodoptera frugiperda Sf21 cells using the baculovirus infection system
Purification: recombinant His-tagged wild-type and mutant enzymes from Sf21 insect cells by nickel affinity chromatography
Names used: EPXH2; c.f. EC 3.3.2.10

Enayetallah, A.E.; Grant, D.F. Effects of human soluble epoxide hydrolase polymorphisms on isoprenoid phosphate hydrolysis (2006), Biochem. Biophys. Res. Commun., 341, 254-260.
Organisms: Homo sapiens, Rattus norvegicus
Reaction and mechanism: (9S,10S)-10-hydroxy-9-(phosphooxy)octadecanoate + H2O = (9S,10S)-9,10-dihydroxyoctadecanoate + phosphate (the phosphatase activity of the enzyme is located at the N-terminal part, the C-terminal part harbors the epoxide hydrolase activity of EC 3.3.2.10, both catalytic sites act independently) [Homo sapiens, Rattus norvegicus]
Substrates and products: farnesyl diphosphate + H2O -> farnesol + phosphate [Homo sapiens]; farnesyl phosphate + H2O -> farnesol + phosphate [Homo sapiens, Rattus norvegicus]; geranyl diphosphate + H2O -> geraniol + phosphate [Homo sapiens]; geranyl phosphate + H2O -> geraniol + phosphate [Homo sapiens, Rattus norvegicus]; geranylgeranyl diphosphate + H2O -> geranylgeraniol + phosphate [Homo sapiens]; geranylgeranyl phosphate + H2O -> geranylgeraniol + phosphate [Homo sapiens, Rattus norvegicus]; isopentenyl diphosphate + H2O -> isopentenol + phosphate [Homo sapiens]; isopentenyl phosphate + H2O -> isopentenol + phosphate [Homo sapiens, Rattus norvegicus]
Metals and ions: Mg2+ (dependent on) [Rattus norvegicus]; Mg2+ (dependent on, maximal activity at 0.1 mM) [Homo sapiens]
Inhibitors (-): no inhibition of the phosphatase activity by 1-cyclohexyl-3-dodecyl urea at 0.1 mM [Homo sapiens]; orthovanadate (65% inhibition of the phosphatase activity at 0.1 mM) [Homo sapiens]
KM: 0.024 mM for farnesyl phosphate (recombinant enzyme) [Homo sapiens]; 0.033 mM for geranylgeranyl diphosphate (recombinant enzyme) [Homo sapiens]; 0.084 mM for farnesyl diphosphate (recombinant enzyme) [Homo sapiens]; 0.124 mM for geranyl phosphate (recombinant enzyme) [Homo sapiens]; 1.746 mM for geranylgeranyl phosphate (recombinant enzyme) [Homo sapiens]
kcat: 0.13 s-1 for geranylgeranyl diphosphate (recombinant enzyme) [Homo sapiens]; 0.25 s-1 for farnesyl diphosphate (recombinant enzyme) [Homo sapiens]; 0.51 s-1 for geranyl phosphate (recombinant enzyme) [Homo sapiens]; 0.71 s-1 for farnesyl phosphate (recombinant enzyme) [Homo sapiens]; 1.85 s-1 for geranylgeranyl phosphate (recombinant enzyme) [Homo sapiens]
Specific activity: 0.03 µmol/min/mg (purified recombinant enzyme, substrate isopentenyl phosphate) [Homo sapiens]; 0.25 µmol/min/mg (purified recombinant enzyme, substrate geranyl phosphate) [Homo sapiens]; 0.49 µmol/min/mg (purified recombinant enzyme, substrate farnesyl phosphate) [Homo sapiens]; 0.53 µmol/min/mg (purified recombinant enzyme, substrate geranylgeranyl phosphate) [Homo sapiens]; 0.8 µmol/min/mg (purified recombinant enzyme, substrate geranyl phosphate) [Rattus norvegicus]; 0.85 µmol/min/mg (purified recombinant enzyme, substrate isopentenyl phosphate) [Rattus norvegicus]; 0.99 µmol/min/mg (purified recombinant enzyme, substrate farnesyl phosphate) [Rattus norvegicus]; 1.05 µmol/min/mg (purified recombinant enzyme, substrate geranylgeranyl phosphate) [Rattus norvegicus]
Localisation: cytosol [Homo sapiens, Rattus norvegicus]
Source tissue: liver [Homo sapiens, Rattus norvegicus]
Variants: C154Y (the mutant shows similar activity for isoprenoid phosphate compared to the wild-type enzyme) [Homo sapiens]; R103C (the mutant shows increased activity for isoprenoid phosphate compared to the wild-type enzyme) [Homo sapiens]; R103C/R287Q (the mutant shows similar activity for isoprenoid phosphate compared to the wild-type enzyme) [Homo sapiens]; R287Q (the mutant shows increased activity for isoprenoid phosphate compared to the wild-type enzyme) [Homo sapiens]
Cloning: expression of enzyme in insect cells using the baculovirus infection system [Rattus norvegicus]; expression of His-tagged wild-type and mutant enzymes in insect cells using the baculovirus infection system [Homo sapiens]
Purification: recombinant enzyme by S-benzyl affinity chromatography with 4-fluorochalcone oxide as eluent [Rattus norvegicus]; recombinant His-tagged wild-type and mutant enzymes from insect cells by nickel affinity chromatography [Homo sapiens]
Names used: c.f. EC 3.3.2.10 [Homo sapiens, Rattus norvegicus]

Tran, K.L.; Aronov, P.A.; Tanaka, H.; Newman, J.W.; Hammock, B.D.; Morisseau, C. Lipid sulfates and sulfonates are allosteric competitive inhibitors of the N-terminal phosphatase activity of the mammalian soluble poxide hydrolase (2005), Biochemistry, 44, 12179-12187.
Organisms: Homo sapiens
Reaction and mechanism: (9S,10S)-10-hydroxy-9-(phosphooxy)octadecanoate + H2O = (9S,10S)-9,10-dihydroxyoctadecanoate + phosphate (the phosphatase activity of the enzyme is located at the N-terminal part, the C-terminal part harbors the epoxide hydrolase activity of EC 3.3.2.10, both catalytic sites act independently, reaction mechanism)
Substrates and products: (9E)-12-sulfonooxyoctadec-9-enoic acid + H2O -> (9E)-12-hydroxyoctadec-9-enoic acid + sulfate; (9Z)-12-sulfonooxyoctadec-9-enoic acid + H2O -> (9Z)-12-hydroxyoctadec-9-enoic acid + sulfate; 10-sulfonooxy-octadecanoic acid + H2O -> 10-hydroxyoctadecanoic acid + phosphate; 2'-[2-benzothiazolyl]-6'-hydroxybenzothiazole phosphate + H2O -> 2'-[2-benzothiazolyl]-6'-hydroxybenzothiazole + phosphate (i.e. attophos); 4-methylumbelliferyl phosphate + H2O -> 4-methylumbelliferone + phosphate; 4-nitrophenyl phosphate + H2O -> 4-nitrophenol + phosphate; farnesyl diphosphate + H2O -> farnesol + phosphate; farnesyl phosphate + H2O -> farnesol + phosphate; geranyl diphosphate + H2O -> geraniol + phosphate; geranylgeranyl diphosphate + H2O -> geranylgeraniol + phosphate; threo-9,10-phosphonooxyoctadecanoic acid + H2O -> ?
Metals and ions: Mg2+ (dependent on)
Inhibitors (-): (9E)-12-sulfonooxy-9-octadecenoic acid (IC50 is 0.0097 mM); (9Z)-12-sulfonooxy-9-octadecenoic acid (IC50 is above 0.1 mM); 10-(sulfooxy)octadecanoic acid (IC50 is 0.0059 mM); 4-nitrophenyl sulfate (IC50 is above 0.1 mM); 9-hydroxy-10-(sulfooxy)octadecanoic acid (IC50 is 0.0175 mM); alpha-hydroxyfarnesyl phosphonic acid (IC50 is 0.073 mM); alpha-sulfostearic acid (IC50 is 0.0096 mM); D-galactose 6-sulfate (IC50 is above 0.1 mM); dibenzyl phosphonate (IC50 is above 0.1 mM); diethyl 2,2,2-trifluoro-1-hydroxyethyl phosphonate (IC50 is above 0.1 mM); diethyl 4-methylbenzyl phosphonate (IC50 is above 0.1 mM); diethyl allyl phosphonate (IC50 is above 0.1 mM); diethyl benzoylphosphonate (IC50 is above 0.1 mM); diethyl cyclopropyl methylphosphonate (IC50 is above 0.1 mM); diethyl ethylthiomethyl phosphonate (IC50 is above 0.1 mM); diethyl trans-cinnamyl phosphonate (IC50 is above 0.1 mM); diethyl vinylphosphonate (IC50 is above 0.1 mM); dimethyl 2-oxoheptyl phosphonate (IC50 is above 0.1 mM); dioctyl phenyl phosphonate (IC50 is 0.013 mM); dodecyl phosphonic acid (IC50 is 0.040 mM); Estrone 3-sulfate (IC50 is above 0.1 mM); L-ascorbic acid 2-sulfate (IC50 is above 0.1 mM); inhibition mechanism of sulfates, sulfonates, and phosphonates; N-acetyl-D-galactosamine 4-sulfate (IC50 is above 0.1 mM); octadecan-9-yl sulfate (IC50 is 0.0047 mM); Sodium dodecyl sulfate (IC50 is 0.0052 mM); sodium dodecyl sulfonate (IC50 is 0.0037 mM); taurocholic acid (IC50 is above 0.1 mM); taurolithocholic acid 3-sulfate (IC50 is 0.005 mM); tetraisopropyl methylenediphosphonate (IC50 is above 0.1 mM)
Ki: inhibition kinetics
IC50: 0.0037 mM for sodium dodecyl sulfonate (IC50 is 0.0037 mM); 0.0047 mM for octadecan-9-yl sulfate (IC50 is 0.0047 mM); 0.005 mM for taurolithocholic acid 3-sulfate (IC50 is 0.005 mM); 0.0052 mM for Sodium dodecyl sulfate (IC50 is 0.0052 mM); 0.0059 mM for 10-(sulfooxy)octadecanoic acid (IC50 is 0.0059 mM); 0.0096 mM for alpha-sulfostearic acid (IC50 is 0.0096 mM); 0.0097 mM for (9E)-12-sulfonooxy-9-octadecenoic acid (IC50 is 0.0097 mM); 0.013 mM for dioctyl phenyl phosphonate (IC50 is 0.013 mM); 0.0175 mM for 9-hydroxy-10-(sulfooxy)octadecanoic acid (IC50 is 0.0175 mM); 0.04 mM for dodecyl phosphonic acid (IC50 is 0.040 mM); 0.073 mM for alpha-hydroxyfarnesyl phosphonic acid (IC50 is 0.073 mM); 0.1 mM for 4-nitrophenyl sulfate (IC50 is above 0.1 mM); 0.1 mM for taurocholic acid (IC50 is above 0.1 mM); 0.1 mM for Estrone 3-sulfate (IC50 is above 0.1 mM); 0.1 mM for N-acetyl-D-galactosamine 4-sulfate (IC50 is above 0.1 mM); 0.1 mM for D-galactose 6-sulfate (IC50 is above 0.1 mM); 0.1 mM for L-ascorbic acid 2-sulfate (IC50 is above 0.1 mM); 0.1 mM for tetraisopropyl methylenediphosphonate (IC50 is above 0.1 mM); 0.1 mM for diethyl vinylphosphonate (IC50 is above 0.1 mM); 0.1 mM for diethyl benzoylphosphonate (IC50 is above 0.1 mM); 0.1 mM for diethyl cyclopropyl methylphosphonate (IC50 is above 0.1 mM); 0.1 mM for diethyl trans-cinnamyl phosphonate (IC50 is above 0.1 mM); 0.1 mM for diethyl 4-methylbenzyl phosphonate (IC50 is above 0.1 mM); 0.1 mM for diethyl allyl phosphonate (IC50 is above 0.1 mM); 0.1 mM for dibenzyl phosphonate (IC50 is above 0.1 mM); 0.1 mM for dimethyl 2-oxoheptyl phosphonate (IC50 is above 0.1 mM); 0.1 mM for diethyl 2,2,2-trifluoro-1-hydroxyethyl phosphonate (IC50 is above 0.1 mM); 0.1 mM for diethyl ethylthiomethyl phosphonate (IC50 is above 0.1 mM); 0.1 mM for (9Z)-12-sulfonooxy-9-octadecenoic acid (IC50 is above 0.1 mM)
KM: kinetics; 0.0036 mM for farnesyl diphosphate (pH 7.0, 30°C, recombinant enzyme); 0.0036 mM for geranylgeranyl diphosphate (pH 7.0, 30°C, recombinant enzyme); 0.0036 mM for farnesyl monophosphate (pH 7.0, 30°C, recombinant enzyme); 0.0036 mM for 2'-[2-benzothiazolyl]-6'-hydroxybenzothiazole phosphate (pH 7.0, 30°C, recombinant enzyme); 0.021 mM for threo-9,10-phosphonooxyoctadecanoic acid (pH 7.0, 30°C, recombinant enzyme); 0.21 mM for 4-methylumbelliferyl phosphate (pH 7.0, 30°C, recombinant enzyme); 1.6 mM for 4-nitrophenyl phosphate (pH 7.0, 30°C, recombinant enzyme)
Subunits: the phosphatase activity of the enzyme is located at the N-terminal part, the C-terminal part harbors the epoxide hydrolase activity of EC 3.3.2.10
pH optimum: 7 (assay at)
Temperature optimum: 30 °C (assay at)
Names used: EPXH2; lipid phosphate phosphatase; c.f. EC 3.3.2.10; Nterm-phos

Cronin, A.; Mowbray, S.; Duerk, H.; Homburg, S.; Fleming, I.; Fisslthaler, B.; Oesch, F.; Arand, M. The N-terminal domain of mammalian soluble epoxide hydrolase is a phosphatase (2003), Proc. Natl. Acad. Sci. USA, 100, 1552-1557.
Organisms: Homo sapiens, Mus musculus, Rattus norvegicus
Protein: male Fischer rats [Rattus norvegicus]
Reaction and mechanism: (9S,10S)-10-hydroxy-9-(phosphooxy)octadecanoate + H2O = (9S,10S)-9,10-dihydroxyoctadecanoate + phosphate (the phosphatase activity of the enzyme is located at the N-terminal part, the C-terminal part harbors the epoxide hydrolase activity of EC 3.3.2.10, both catalytic sites act independently) [Mus musculus, Homo sapiens, Rattus norvegicus]
Substrates and products: 4-methylumbelliferyl phosphate + H2O -> 4-methylumbelliferone + phosphate [Rattus norvegicus]; 4-nitrophenyl phosphate + H2O -> 4-nitrophenol + phosphate [Mus musculus, Homo sapiens, Rattus norvegicus]; no activity with 4-nitrophenyl sulfate of the isolated recombinant N-terminal domain [Homo sapiens]
Metals and ions: Mg2+ [Mus musculus, Homo sapiens]; Mg2+ (required for phosphatase activity) [Rattus norvegicus]
Inhibitors (-): EDTA (complete inhibition at 20 mM) [Homo sapiens, Mus musculus, Rattus norvegicus]; no inhibition of the phosphatase activity by dicyclohexylurea and 4-fluorochalcone oxide [Rattus norvegicus]
KM: kinetics [Homo sapiens, Rattus norvegicus]; 0.24 mM for 4-nitrophenyl phosphate (pH 7.8, 37°C, native enzyme) [Rattus norvegicus]; 0.37 mM for 4-nitrophenyl phosphate (pH 7.8, 37°C, recombinant enzyme) [Rattus norvegicus]; 1.1 mM for 4-nitrophenyl phosphate (pH 7.8, 37°C, recombinant wild-type enzyme) [Homo sapiens]; 2.3 mM for 4-nitrophenyl phosphate (pH 7.8, 37°C, recombinant wild-type N-terminal domain) [Homo sapiens]
kcat: 0.0061 s-1 for 4-nitrophenyl phosphate (pH 7.8, 37°C, recombinant wild-type enzyme) [Homo sapiens]; 0.013 s-1 for 4-nitrophenyl phosphate (pH 7.8, 37°C, recombinant wild-type N-terminal domain) [Homo sapiens]; 0.84 s-1 for 4-nitrophenyl phosphate (pH 7.8, 37°C, native enzyme) [Rattus norvegicus]; 1.61 s-1 for 4-nitrophenyl phosphate (pH 7.8, 37°C, recombinant enzyme) [Rattus norvegicus]
Localisation: cytosol [Mus musculus, Homo sapiens, Rattus norvegicus]
Source tissue: liver [Mus musculus, Homo sapiens, Rattus norvegicus]
Variants: D9A (site-directed mutagenesis, inactive mutant N-terminal domain) [Homo sapiens]; the isolated recombinant N-terminal domain is a fully active phosphatase [Homo sapiens]
Subunits: dimer [Mus musculus, Homo sapiens, Rattus norvegicus]; the phosphatase activity of the enzyme is located at the 35 kDa N-terminal part which has a alpha/beta-fold, the 25 kDa C-terminal part, with a different hydrolase alpha/beta-fold, harbors the epoxide hydrolase activity of EC 3.3.2.10, structure analysis [Mus musculus, Homo sapiens, Rattus norvegicus]
pH optimum: 7.8 (assay at) [Mus musculus, Homo sapiens, Rattus norvegicus]
Temperature optimum: 37 °C (assay at) [Mus musculus, Homo sapiens, Rattus norvegicus]
Storage: -70°C, 0.5 mg/ml purified enzyme, completely stable [Rattus norvegicus]
Cloning: arabinose-inducible expression of His-tagged wild-type and D9A mutant enzymes and N-terminal domains from cDNA in Escherichia coli strain BL21-AI, expression of strep-tagged enzyme from full-length gene in Escherichia coli strain XL1-Blue [Homo sapiens]; arabinose-inducible expression of the enzyme from full-length gene in Escherichia coli strain BL21-AI [Rattus norvegicus]
Purification: from liver to homogeneity by ultracentrifugation and affinity chromatography on a benzyl thio resin using 4-fluorochalcone oxide as eluent [Rattus norvegicus]; recombinant His-tagged wild-type and D9A mutant enzymes and N-terminal domains from Escherichia coli strain BL21-AI by nickel affinity chromatography, recombinant strep-tagged wild-type enzyme from Escherichia coli strain XL1-Blue by streptavidin affinity chromatography [Homo sapiens]
Names used: EC 3.1.3.76 belongs to the haloacid dehalogenase superfamily of enzymes, c.f. EC 3.3.2.10 [Homo sapiens]; EC 3.1.3.76 belongs to the haloacid dehalogenase superfamily of enzymes, see also EC 3.3.2.10 [Mus musculus, Rattus norvegicus]

Newman, J.W.; Morisseau, C.; Hammock, B.D. Epoxide hydrolases: their roles and interactions with lipid metabolism (2005), Prog. Lipid Res., 44, 1-51.
Organisms: Homo sapiens
Reaction and mechanism: (9S,10S)-10-hydroxy-9-(phosphooxy)octadecanoate + H2O = (9S,10S)-9,10-dihydroxyoctadecanoate + phosphate (the phosphatase activity of the enzyme is located at the N-terminal part, the C-terminal part harbors the epoxide hydrolase activity of EC 3.3.2.10, both catalytic sites act independently)
Substrates and products: erythro-9-hydroxy-10-(phosphonooxy)octadecanoate + H2O -> erythro-9,10-dihydroxyoctadecanoic acid + phosphate (product: i.e. dihydroxy elaidic acid); the enzyme acts regioselectively, substrate specificity; threo-9-hydroxy-10-(phosphonooxy)octadecanoate + H2O -> threo-9,10-dihydroxyoctadecanoic acid + phosphate (preferred substrate; product: i.e. dihydroxy stearic acid)
Metals and ions: Mg2+ (dependent on)
KM: 0.021 mM for threo-9-hydroxy-10-(phosphonooxy)octadecanoate (pH 7.8, 37°C, recombinant enzyme)
Subunits: the phosphatase activity of the enzyme is located at the N-terminal part, the C-terminal part harbors the epoxide hydrolase activity of EC 3.3.2.10
Crystal structure: crystal structure analysis
Names used: lipid phosphatase; c.f. EC 3.3.2.10

Keserue, B.; Barbosa-Sicard, E.; Schermuly, R.T.; Tanaka, H.; Hammock, B.D.; Weissmann, N.; Fisslthaler, B.; Fleming, I. Hypoxia-induced pulmonary hypertension: comparison of soluble epoxide hydrolase deletion vs. inhibition (2010), Cardiovasc. Res., 85, 232-240.
Organisms: Mus musculus
Function: physiological function (the N-terminal lipid phosphatase may play a role in the development of hypoxia-induced pulmonary hypertension)
Names used: soluble epoxide hydrolase (the N-terminal domain of the soluble epoxide hydrolase demonstrates lipid phosphatase activity)